Koduru2022 - Lactobacillus salivarius ATCC 11741 (BioModels MODEL2210190008): Glycerophospholipid metabolism
Organism: Ligilactobacillus salivarius DSM 20555 = ATCC 11741
28 reactions and 30 genes.

1. cyclopropane fatty acid synthase (n18:0), EC 2.1.1.79
   Cis Octadec 2 enoyl acyl carrier protein + S-Adenosyl-L-methionine -> S-Adenosyl-L-homocysteine + Cyclopropanoyl octadecanoyl acyl carrier protein + H+  (cytoplasm)
   Genes: COBRAProtein103

2. 1-Acyl-glycerol-3-phosphate acyltransferase (Lb plantarum specific), EC 2.3.1.51
   0.02728 Cis Hexadec 2 enoyl acyl carrier protein + 0.36317 Cis Octadec 2 enoyl acyl carrier protein + 0.01 1 Acyl sn glycerol 3 phosphate + 0.19992 Cyclopropanoyl octadecanoyl acyl carrier protein + 0.02387 Myristoyl-ACP (n-C14:0ACP) + 0.06394 Octadecanoyl-ACP (n-C18:0ACP) + 0.32182 Palmitoyl-[acp] -> Acyl carrier protein + 0.01 Phosphatidic acid  (cytoplasm)
   Genes: COBRAProtein46

3. CDP-Diacylglycerol synthetase (LPL specific), EC 2.7.7.41
   CTP + H+ + 0.01 Phosphatidic acid <-> 0.01 CDP diacylglycerol + Diphosphate  (cytoplasm)
   Genes: COBRAProtein82

4. Phosphatidylglycerol synthase (LPL specific), EC 2.7.8.5
   0.01 CDP diacylglycerol + sn-Glycerol 3-phosphate <-> CMP + H+ + 0.01 Phosphatidyl glycerol phosphate  (cytoplasm)
   Genes: COBRAProtein295

5. Phosphatidylglycerol phosphate phosphatase (LPL specific), EC 3.1.3.27
   H2O + 0.01 Phosphatidyl glycerol phosphate -> 0.01 phosphatydiylglycerol + Phosphate  (cytoplasm)

6. Cardiolipin Synthase (LPL specific), EC 2.7.8.41
   0.02 phosphatydiylglycerol <-> 0.01 Cardiolipin + Glycerol  (cytoplasm)
   Genes: COBRAProtein105

7. glycerol kinase, EC 2.7.1.30
   ATP + Glycerol -> ADP + sn-Glycerol 3-phosphate + H+  (cytoplasm)
   Genes: COBRAProtein255

8. glycerol 3 phosphate dehydrogenase FAD, EC 1.1.99.5
   FAD + sn-Glycerol 3-phosphate <-> Dihydroxyacetone phosphate + FADH2  (cytoplasm)
   Genes: COBRAProtein193

9. glycerol-3-phosphate dehydrogenase (NAD), EC 1.1.1.94
   sn-Glycerol 3-phosphate + NAD+ <-> Dihydroxyacetone phosphate + H+ + NADH  (cytoplasm)
   Genes: COBRAProtein194

10. glycerol 3 phosphate dehydrogenase NADP, EC 1.1.1.94
   sn-Glycerol 3-phosphate + NADP+ <-> Dihydroxyacetone phosphate + H+ + NADPH  (cytoplasm)
   Genes: COBRAProtein194

11. glycerol 3 phosphate dehydrogenase menaquinone 7, EC 1.1.99.5
   sn-Glycerol 3-phosphate + Menaquinone 7 -> Dihydroxyacetone phosphate + Menaquinol 7  (cytoplasm)
   Genes: COBRAProtein193 Closed in the default model.

12. glycerol 3-phosphate oxidase, EC 1.1.3.21
   sn-Glycerol 3-phosphate + O2 -> Dihydroxyacetone phosphate + Hydrogen peroxide  (cytoplasm)
   Genes: COBRAProtein193

13. glycerol 3-phosphate acyltransferase (Lb plantarum specific), EC 2.3.1.15
   0.02728 Cis Hexadec 2 enoyl acyl carrier protein + 0.36317 Cis Octadec 2 enoyl acyl carrier protein + 0.19992 Cyclopropanoyl octadecanoyl acyl carrier protein + sn-Glycerol 3-phosphate + 0.02387 Myristoyl-ACP (n-C14:0ACP) + 0.06394 Octadecanoyl-ACP (n-C18:0ACP) + 0.32182 Palmitoyl-[acp] -> Acyl carrier protein + 0.01 1 Acyl sn glycerol 3 phosphate  (cytoplasm)
   Genes: COBRAProtein219 or COBRAProtein220

14. CDP-acylglycerol synthetase, EC 2.7.7.41
   0.01 1 Acyl sn glycerol 3 phosphate + CTP + H+ <-> 0.01 CDP monoacylglycerol + Diphosphate  (cytoplasm)
   Genes: COBRAProtein82

15. Phosphatidylglycerol synthase (LPL specific), EC 2.7.8.5
   CDP monoacylglycerol + sn-Glycerol 3-phosphate <-> CMP + H+ + Lysophosphatidyl glycerol  (cytoplasm)
   Genes: COBRAProtein295

16. glycerol NAD 2 oxidoreductase, EC 1.1.1.6
   Glycerol + NAD+ <-> Dihydroxyacetone + H+ + NADH  (cytoplasm)
   Genes: COBRAProtein500

17. lysylphosphatidyl-glycerol synthetase
   L-Lysine-tRNA (Lys) + 0.01 phosphatydiylglycerol -> 0.01 1 lysyl phosphatidyl glycerol + tRNA(Lys)  (cytoplasm)
   Genes: COBRAProtein294

18. Phosphatidate phosphatase, EC 3.1.3.4
   H2O + 0.01 Phosphatidic acid -> 0.01 1 2 diacylglycerol + Phosphate  (cytoplasm)
   Genes: COBRAProtein563

19. UDP glucosyltransferase
   0.01 1 2 diacylglycerol + UDPglucose -> H+ + 0.01 Monoglucosyl 1 2 diacylglycerol + UDP  (cytoplasm)
   Genes: COBRAProtein473

20. UDP glucosyltransferase
   0.01 Monoglucosyl 1 2 diacylglycerol + UDPglucose -> 0.01 Diglucosyl 1 2 diacylglycerol + H+ + UDP  (cytoplasm)
   Genes: COBRAProtein473

21. CPS synthase complex,  LPL specific
   0.11354 dTDP-6-deoxy-L-mannose + H2O + 0.33675 UDPglucose + 0.54971 UDPgalactose <-> Carbohydrate + 0.11354 dTDP + 2 H+ + 0.88646 UDP  (cytoplasm)
   Genes: (COBRAProtein115 and COBRAProtein108 and COBRAProtein109 and COBRAProtein114) or (COBRAProtein110 and COBRAProtein111 and COBRAProtein112 and COBRAProtein113 and COBRAProtein106 and COBRAProtein107 and COBRAProtein114) or (COBRAProtein116 and COBRAProtein108)

22. Diacylglycerol kinase (LPL specific), EC 2.7.1.107
   ATP + 0.01 Diacylglycerol -> ADP + H+ + 0.01 Phosphatidic acid  (cytoplasm)
   Genes: COBRAProtein133 or COBRAProtein136 or COBRAProtein135 or COBRAProtein134

23. Glycerophosphodiester phosphodiesterase (sn-Glycero-3-phosphocholine), EC 3.1.4.46
   sn-Glycero-3-phosphocholine + H2O -> Choline + sn-Glycerol 3-phosphate + H+  (cytoplasm)
   Genes: COBRAProtein262

24. Glycerophosphodiester phosphodiesterase (Glycerophosphoethanolamine), EC 3.1.4.46
   sn-Glycero-3-phosphoethanolamine + H2O -> Ethanolamine + sn-Glycerol 3-phosphate + H+  (cytoplasm)
   Genes: COBRAProtein262

25. Glycerophosphodiester phosphodiesterase (Glycerophosphoserine), EC 3.1.4.46
   Glycerophosphoserine + H2O -> sn-Glycerol 3-phosphate + H+ + L-Serine  (cytoplasm)
   Genes: COBRAProtein262

26. Glycerophosphodiester phosphodiesterase (Glycerophosphoglycerol), EC 3.1.4.46
   Glycerophosphoglycerol + H2O -> sn-Glycerol 3-phosphate + Glycerol + H+  (cytoplasm)
   Genes: COBRAProtein262

27. Glycerophosphodiester phosphodiesterase (Glycerophosphoinositol), EC 3.1.4.46
   sn-Glycero-3-phospho-1-inositol + H2O -> sn-Glycerol 3-phosphate + H+ + myo-Inositol  (cytoplasm)
   Genes: COBRAProtein262

28. cyclopropane fatty acid synthase (c19), EC 2.1.1.79
   S-Adenosyl-L-methionine + Cis-octadec-9-enoyl-[acyl-carrier protein] (n-C18 1) -> S-Adenosyl-L-homocysteine + H+ + stercuACP  (cytoplasm)
   Genes: COBRAProtein103

Genes: COBRAProtein46, COBRAProtein82, COBRAProtein103, COBRAProtein105, COBRAProtein115, COBRAProtein108, COBRAProtein109, COBRAProtein114, COBRAProtein110, COBRAProtein111, COBRAProtein112, COBRAProtein113, COBRAProtein106, COBRAProtein107, COBRAProtein116, COBRAProtein133, COBRAProtein136, COBRAProtein135, COBRAProtein134, COBRAProtein193, COBRAProtein194, COBRAProtein219, COBRAProtein220, COBRAProtein255, COBRAProtein262, COBRAProtein294, COBRAProtein295, COBRAProtein500, COBRAProtein473, COBRAProtein563